Pathway figure: PGC-1A signaling pathway in response to ROS/RNS
Paper: PGC-1α, Inflammation, and Oxidative Stress: An Integrative View in Metabolism. Sergio Rius-Pérez, et al. Oxid Med Cell Longev. 2020;2020:1452696. PMC7085407, F3
Text mining of the figure suggests these Homo sapiens genes: SIRT3, PTEN, TFAM, SCO2

Caption: PGC-1α signaling pathway in response to ROS/RNS.
